Pathway: tRNA-queuosine biosynthesis
Organism: Porphyromonas gingivalis (strain ATCC 33277 / DSM 20709 / CIP 103683 / JCM 12257 / NCTC 11834 / 2561)

Class: tRNA modification

Member: NADPH-dependent 7-cyano-7-deazaguanine reductase, gene queF (PGN_1136), UniProt B2RJW0, EC 1.7.1.13
  7-aminomethyl-7-carbaguanine + 2 NADP(+) = 7-cyano-7-carbaguanine + 2 NADPH + 3 H(+) [RHEA:13409]
  Location: Cytoplasm
  Evidence for the pathway: by sequence model
